A compound

[Properties]
* Formula: C15H24O8PR3

[Reactions]
* S-Adenosyl-L-methionine + Phospholipid olefinic fatty acid <=> S-Adenosyl-L-homocysteine + this compound (R03410, EC 2.1.1.16)

This compound is Phospholipid methylene fatty acid.
KEGG compound C04215

[Comment]
* Generic compound in reaction hierarchy
* intermediate to form Tuberculostearic acid

[Cross-references]
* PubChem: 6888
